Reaction: beta-D-glucose (MNXM1364060) + D-cellotetraose (MNXM1371942) = beta-cellopentaose (MNXM736140) + H2O (WATER)
Mass and charge balanced.
Compounds:
- beta-D-glucose (MNXM1364060; chebi:15903), C6H12O6, charge 0, SMILES OC[C@H]1O[C@@H](O)[C@H](O)[C@@H](O)[C@@H]1O
- D-cellotetraose (MNXM1371942; chebi:62974), C24H42O21, charge 0, SMILES OC[C@H]1O[C@@H](O[C@H]2[C@H](O)[C@@H](O)[C@H](O[C@H]3[C@H](O)[C@@H](O)[C@H](O[C@H]4[C@H](O)[C@@H](O)C(O)O[C@@H]4CO)O[C@@H]3CO)O[C@@H]2CO)[C@H](O)[C@@H](O)[C@@H]1O
- beta-cellopentaose (MNXM736140; chebi:49536), C30H52O26, charge 0, SMILES OC[C@H]1O[C@@H](O[C@H]2[C@H](O)[C@@H](O)[C@H](O[C@H]3[C@H](O)[C@@H](O)[C@H](O[C@H]4[C@H](O)[C@@H](O)[C@H](O[C@H]5[C@H](O)[C@@H](O)[C@H](O)O[C@@H]5CO)O[C@@H]4CO)O[C@@H]3CO)O[C@@H]2CO)[C@H](O)[C@@H](O)[C@@H]1O
- H2O (WATER; mnx:WATER), H2O, charge 0, SMILES [H]O[H]

The same reaction in each source database:
- ModelSEED: H2O + Cellopentaose = beta-D-Glucose + Cellotetraose

Names: 1,4-beta-D-Glucan glucohydrolase; R03802; glucan 1,4-beta-glucosidase
EC numbers: 3.2.1.74 (glucan 1,4-beta-glucosidase)
Source identifiers: ModelSEED rxn15427
MetaNetX MNXR173352
